Reaction: 4 PMF [side 1] + 2 a ubiquinone [side 2] + 2 H2O [side 2] = 4 PMF [side 2] + 2 a ubiquinol [side 2] + O2 [side 2]
Not balanced or not checked. Transport between compartments.
Compounds:
- PMF (MNXM01; mnx:PMF), H, charge 1, SMILES [H+]
- a ubiquinone (MNXM731778; metacycM:Ubiquinones), C14H17O4*, charge 0, SMILES [*]C/C(C)=C/CC1=C(C)C(=O)C(OC)=C(OC)C1=O
- H2O (WATER; mnx:WATER), H2O, charge 0, SMILES [H]O[H]
- a ubiquinol (MNXM732273; metacycM:Ubiquinols), C14H19O4*, charge 0, SMILES [*]C/C(C)=C/CC1=C(C)C(O)=C(OC)C(OC)=C1O
- O2 (MNXM735438; chebi:15379), O2, charge 0, SMILES O=O

The same reaction in each source database:
- MetaCyc: 2 a ubiquinol [inside] + dioxygen [inside] + 4 H+ [inside] => 2 a ubiquinone [inside] + 4 H+ [outside] + 2 H2O [inside]
- ModelSEED: O2 [inside] + 4 H+ [inside] + 2 Ubiquinols [inside] = 2 H2O [inside] + 4 H+ [outside] + 2 Ubiquinones [inside]

Names: ubiquinol oxidase; RXN0-5266.cp; RXN0-5266.cd; RXN0-5266.ce; ubiquinol oxidase (electrogenic, proton-motive force generating)
EC numbers: 1.10.3.-; 7.1.1.7 (ubiquinol oxidase (electrogenic, proton-motive force generating)); 7.1.1.g
Source identifiers: MetaCyc RXN0-5266, ModelSEED rxn26291, ModelSEED rxn38528, ModelSEED rxn38530
MetaNetX MNXR123242
